Peptidoglycan recycling in Coxiella burnetii (strain CbuK_Q154) (Coxiella burnetii (strain Q154))

Class: Cell wall biogenesis

Member: Anhydro-N-acetylmuramic acid kinase, gene anmK (CbuK_0366), UniProt B6J4Z9, EC 2.7.1.170
  1,6-anhydro-N-acetyl-beta-muramate + ATP + H2O = N-acetyl-D-muramate 6-phosphate + ADP + H(+) [RHEA:24952]
  Function: Catalyzes the specific phosphorylation of 1,6-anhydro-N-acetylmuramic acid (anhMurNAc) with the simultaneous cleavage of the 1,6-anhydro ring, generating MurNAc-6-P. Is required for the utilization of anhMurNAc either imported from the medium or derived from its own cell wall murein, and thus plays a role in cell wall recycling.
  Evidence for the pathway: by sequence model
